NIPA1: innate immunity interactions
Curated in InnateDB. Organism: Homo sapiens.

NIPA1 interacts with POLR2F (transcriptional regulation; NIPA1 dna). chromatin immunoprecipitation assay, lymphocyte, Burkitt lymphoma cell line, PMID 23994473